# dipeptidase D
KEGG ortholog K01270
Symbol: pepD
EC: 3.4.13.-

[Reactions catalysed]
  Cys-Gly + H2O <=> L-Cysteine + Glycine (R00899)
  R-S-Cysteinylglycine + H2O <=> S-Substituted L-cysteine + Glycine (R04951)

[Pathways]
  Glutathione metabolism (map00480)
  Metabolic pathways (map01100)

[Functional classification]
  KEGG Orthology (KO) > Brite Hierarchies > Protein families: metabolism > Peptidases and inhibitors
  Peptidases and inhibitors > Metallo peptidases > Family M20

[Genes in model organisms]
  Escherichia coli K-12 MG1655: pepD

[Cross-references]
  COG: COG2195

[References]
  Suzuki H et al. Aminopeptidases A, B, and N and dipeptidase D are the four cysteinylglycinases of Escherichia coli K-12. J Bacteriol 183:1489-90 (2001) doi:10.1128/JB.183.4.1489-1490.2001
